Phosphoramidate
KEGG compound C02306
Also called: Phosphoramidic acid; Amidophosphoric acid; Phosphoramide

[Properties]
- Formula: H2PO3NH2
- Exact mass: 96.9929
- Mol weight: 97.01

[Reactions]
- ATP + Ammonia <=> ADP + Phosphoramidate (R00141, EC 2.7.3.8)
- Phosphoramidate + D-Hexose <=> Ammonia + alpha-D-Hexose 1-phosphate (R03148, EC 2.7.1.62)
- Phosphoramidate + D-Glucose <=> D-Glucose 1-phosphate + Ammonia (R08514, EC 2.7.1.62)

[Cross-references]
- PubChem: 5360
- ChEBI: 15907 29920
